# Hartmanivirus RNA-directed RNA polymerase
KEGG ortholog K26618
Symbol: RdRp

Functional classification
- KEGG Orthology (KO) > Not Included in Pathway or Brite > Unclassified: genetic information processing > Viral proteins
